C5 Branched dibasic acid metabolism in an organism that the file does not name
Subsystem of OptFlux repository model iCce806, a genome-scale metabolic model of an organism that the file does not name. It holds 3 reactions and 4 genes.

- 2 Oxobutanoate + H+ + Pyruvate → S 2 Aceto 2 hydroxybutanoate + CO2 in the cytosol. 2 aceto 2 hydroxybutanoate synthase, encoded by cce_4227 and cce_4478 and cce_0628.
- H+ + 2 Pyruvate → S 2 Acetolactate + CO2 in the cytosol. acetolactate synthase Also catalyzes ACHBS (EC 4.1.3.18), encoded by cce_4227 and cce_4478 and cce_0628.
- H2O + NADP+ + Succinic semialdehyde → 2 H+ + Nicotinamide adenine dinucleotide phosphate reduced + Succinate in the cytosol. succinate semialdehyde dehydrogenase NADP (EC 1.2.1.16), encoded by cce_4228.

Genes: cce_4227, cce_4478, cce_0628, cce_4228